Pathway figure: Regulatory mechanism of the MAPK signal pathway in different groups
Paper: Characterization of inflammatory factor-induced changes in mesenchymal stem cell exosomes and sequencing analysis of exosomal microRNAs. Chen Huang, et al. World J Stem Cells. 2019 Oct 26;11(10):859-890. PMC6828590, Figure 12
Automatic matches of the figure's words to Homo sapiens gene names (unchecked): NGF, EGF, EGFR, ELK1, SRI, MOS, NF1, FLNA, ATF2, MST1, TNF, TRAF2, MAX, MEF2C, FAS, DAXX, TAB2, ECSIT, CD14, TRAF6, BDNF, PC, SRF, DIP, JUND, PAK1, STMN1, MPI, PAK2, NLK, MKKS

Caption: Regulatory mechanism of the MAPK signal pathway in different groups. A: Vascular cell adhesion molecule-1 group; B: Tumor necrosis factor α group; C: Interleukin 6 group. Up-regulated genes are marked with red borders and down-regulated genes with green borders. Unchanged genes are marked with black borders.
